Reaction: H2O + Poly-beta-hydroxybutyrate <-> ((R)-3-Hydroxybutanoyl)(n-2) + (R)-3-((R)-3-Hydroxybutanoyloxy)butanoate (SABIO-RK)
Pathways: Butanoate metabolism; Metabolic pathways
KEGG Reaction: R05118